Shikimate kinase 1 (gene AROK, UniProt Q5PLX1, HMDBP12856); also called SK 1

Organism: Salmonella enterica subsp. enterica serovar Paratyphi A str. ATCC 9150
EC: 2.7.1.71
Specific function: Catalyzes the specific phosphorylation of the 3-hydroxyl group of shikimic acid using ATP as a cosubstrate.
Domains: SKI (PF01202)

Pathways
Biosynthesis of amino acids (map01230); Biosynthesis of secondary metabolites (map01110); chorismate biosynthesis; Phenylalanine, tyrosine and tryptophan biosynthesis (map00400)

Associated metabolites
D-Erythrose

Gene Ontology
Biological process: cellular amino acid biosynthetic process; aromatic amino acid family biosynthetic process; chorismate biosynthetic process
Cellular component: cytoplasm
Molecular function: magnesium ion binding; ATP binding; shikimate kinase activity

References
PMID 15531882